Pathway figure: The Plasticity of Cancer Cell Invasion
Paper: Migrastatics—Anti-metastatic and Anti-invasion Drugs: Promises and Challenges. Aneta Gandalovičová, et al. Trends Cancer. 2017 Jun;3(6):391-406. PMC5482322, F1
Possible Homo sapiens genes, matched automatically to the figure's text: RHOA, TAM, AMT

Caption: The Plasticity of Cancer Cell Invasion. Cancer cells can invade either collectively or as individual cells when utilizing the amoeboid or mesenchymal invasion mode. Cells invading in one mode can undergo the mesenchymal-amoeboid, or amoeboid-mesenchymal mode (MAT and AMT, respectively) in response to current conditions and signaling within the extracellular matrix (ECM). The plasticity of invasion is further regulated by interactions with noncancer cells that contribute to signaling circuits. Tumor-associated macrophages (TAMs) produce proinvasive cytokines that affect invasion directly and sustain the cancer-associated phenotype of proximal fibroblasts. These cancer-associated fibroblasts (CAFs) realign fibers of the ECM, which facilitates cancer cell invasion. The Rho/Rho-kinase (ROCK) pathway is crucial for many of these interactions and, thus, its inhibition downregulates cancer cell invasion (for more details, see the main text).
